Pathway figure: Schematic depicting the SSA pathway
Paper: Gene editing and CRISPR-dependent homology-mediated end joining. Brian L. Ruis, et al. Exp Mol Med. 2025 Jul;57(7). PMC12322213, F3

Caption: Two regions of homology (blue rectangles) are shown on either side of a DSB. Step 1: a 5′ > 3′ resection occurs at both ends, exposing the homology. Step 2: in a RAD52-dependent fashion, the single-stranded ends are annealed together. Step 3: residual 3′-flaps (red lines) are nucleolytically trimmed away. Step 4: the gaps are filled in with polymerases, and any nicks are ligated to complete the repair process
